# PLC2, phosphoinositide phospholipase C 2 (Arabidopsis thaliana)

Lipid-related gene in the LIPID MAPS Proteome Database (LMP010846). Gene ID 819999. UniProt F4IX90, Q39033.

Synonyms: ATPLC2; phospholipase C 2; PLC2
Summary: Phosphoinositide-specific phospholipase C (PI-PLC), catalyzes hydrolysis of phosphatidylinositol 4,5-bisphosphate into inositol 1,4,5-trisphosphate and diacylglycerol.
Catalytic Activity: 1-phosphatidyl-1D-myo-inositol 4,5- bisphosphate + H(2)O = 1D-myo-inositol 1,4,5-trisphosphate + diacylglycerol.
Similarity: Contains 1 C2 domain.
Similarity: Contains 1 PI-PLC X-box domain.
Similarity: Contains 1 PI-PLC Y-box domain.
Similarity: Contains C2 domain.
Similarity: Contains Cdomain.
Similarity: Contains PI-PLC X-box domain.
Similarity: Contains PI-PLC Y-box domain.
GO function: calcium ion binding (IEA); phosphatidylinositol phospholipase C activity (IEA); signal transducer activity (IEA)
GO process: intracellular signal transduction (IEA); lipid catabolic process (IEA)
Domains: C2 domain; EF-hand domain pair; PLC-like phosphodiesterase, TIM beta/alpha-barrel domain; Phosphoinositide phospholipase C family; Phospholipase C, phosphatidylinositol-specific , X domain; Phospholipase C, phosphatidylinositol-specific, Y domain; Phospholipase C, phosphoinositol-specific, EF-hand-like